Pathway: Bladder cancer
KEGG reference pathway map05219
Class: Human Diseases > Cancer: specific types

The urothelium covers the luminal surface of almost the entire urinary tract, extending from the renal pelvis, through the ureter and bladder, to the proximal urethra. The majority of urothelial carcinoma are bladder carcinomas, and urothelial carcinomas of the renal pelvis and ureter account for only approximately 7% of the total. Urothelial tumours arise and evolve through divergent phenotypic pathways. Some tumours progress from urothelial hyperplasia to low-grade non-invasive superficial papillary tumours. More aggressive variants arise either from flat, high-grade carcinoma in situ (CIS) and progress to invasive tumours, or they arise de novo as invasive tumours. Low-grade papillary tumors frequently show a constitutive activation of the receptor tyrosine kinase-Ras pathway, exhibiting activating mutations in the HRAS and fibroblast growth factor receptor 3 (FGFR3) genes. In contrast, CIS and invasive tumors frequently show alterations in the TP53 and RB genes and pathways. Invasion and metastases are promoted by several factors that alter the tumour microenvironment, including the aberrant expression of E-cadherins (E-cad), matrix metalloproteinases (MMPs), angiogenic factors such as vascular endothelial growth factor (VEGF).

[Interactions and regulation]
HRAS activates BRAF/RAF1/ARAF.
BRAF/RAF1/ARAF activates MAP2K1/MAP2K2 by phosphorylation.
MAP2K1/MAP2K2 activates ERK by phosphorylation.
ERK activates RPS6KA5 by phosphorylation.
FGFR3 acts indirectly on HRAS/KRAS/NRAS.
HRAS/KRAS/NRAS activates BRAF/RAF1/ARAF.
RASSF1 has lost its interaction with HRAS/KRAS/NRAS.
DAPK has lost its interaction with ERK.
CDKN2A has lost its interaction with MDM2.
MDM2 inhibits TP53.
CDKN1A has lost its interaction with the complex of CDK4 + CCND1.
The complex of CDK4 + CCND1 phosphorylates RB1.
CDKN2A has lost its interaction with the complex of CDK4 + CCND1.
transcription factor E2F1/transcription factor E2F2/transcription factor E2F3 dissociates from RB1.
EGF activates ERBB2 and EGFR.

[Orthologs on the map]
thymidine phosphorylase (deoA, TYMP, K00758) [EC 2.4.2.4]: human TYMP; E. coli deoA
matrix metalloproteinase-1 (interstitial collagenase) (MMP1, K01388) [EC 3.4.24.7]: human MMP1
matrix metalloproteinase-2 (gelatinase A) (MMP2, K01398) [EC 3.4.24.24]: human MMP2
matrix metalloproteinase-9 (gelatinase B) (MMP9, K01403) [EC 3.4.24.35]: human MMP9
cyclin-dependent kinase 4 (CDK4, K02089) [EC 2.7.11.22]: human CDK4
GTPase HRas (HRAS, K02833): human HRAS
epidermal growth factor (EGF, K04357): human EGF
epidermal growth factor receptor (EGFR, ERBB1, K04361) [EC 2.7.10.1]: human EGFR
B-Raf proto-oncogene serine/threonine-protein kinase (BRAF, K04365) [EC 2.7.11.1]: human BRAF
RAF proto-oncogene serine/threonine-protein kinase (RAF1, K04366) [EC 2.7.11.1]: human RAF1
mitogen-activated protein kinase kinase 1 (MAP2K1, MEK1, K04368) [EC 2.7.12.2]: human MAP2K1
mitogen-activated protein kinase kinase 2 (MAP2K2, MEK2, K04369) [EC 2.7.12.2]: human MAP2K2
mitogen-activated protein kinase 1/3 (ERK, MAPK1_3, K04371) [EC 2.7.11.24]: human MAPK1, MAPK3; budding yeast FUS3, KSS1
Myc proto-oncogene protein (MYC, K04377): human MYC
ribosomal protein S6 kinase alpha-5 (RPS6KA5, MSK1, K04445) [EC 2.7.11.1]: human RPS6KA5
tumor protein p53 (TP53, P53, K04451): human TP53
G1/S-specific cyclin-D1 (CCND1, K04503): human CCND1
receptor tyrosine-protein kinase erbB-2 (ERBB2, HER2, K05083) [EC 2.7.10.1]: human ERBB2
fibroblast growth factor receptor 3 (FGFR3, CD333, K05094) [EC 2.7.10.1]: human FGFR3
vascular endothelial growth factor A (VEGFA, K05448): human VEGFA
cadherin 1, type 1, E-cadherin (CDH1, CDHE, K05689): human CDH1
tyrosine-protein kinase Src (SRC, K05704) [EC 2.7.10.2]: human SRC
retinoblastoma-associated protein (RB1, K06618): human RB1
transcription factor E2F3 (K06620): human E2F1, E2F3
cyclin-dependent kinase inhibitor 2A (CDKN2A, P16, K06621): human CDKN2A
cyclin-dependent kinase inhibitor 1A (CDKN1A, P21, K06625): human CDKN1A
E3 ubiquitin-protein ligase Mdm2 (MDM2, K06643) [EC 2.3.2.27]: human MDM2
GTPase KRas (KRAS, KRAS2, K07827): human KRAS; budding yeast RAS2, RAS1
GTPase NRas (NRAS, K07828): human NRAS
heparin-binding EGF-like growth factor (HBEGF, K08523): human HBEGF
death-associated protein kinase (DAPK, K08803) [EC 2.7.11.1]: human DAPK1, DAPK3, DAPK2
A-Raf proto-oncogene serine/threonine-protein kinase (ARAF, ARAF1, K08845) [EC 2.7.11.1]: human ARAF
transcription factor E2F2 (K09389): human E2F2
Ras association domain-containing protein 1 (RASSF1, K09850): human RASSF1
interleukin 8 (IL8, CXCL8, K10030): human CXCL8
thrombospondin 1 (THBS1, K16857): human THBS1
transcription factor E2F1 (K17454): human E2F1
uroplakin-3a (UPK3A, UPIIIA, K19520): human UPK3A

[Network elements (human)]
Amplified EGFR to RAS-ERK signaling pathway (N00006)
Mutation-activated FGFR3 to RAS-ERK signaling pathway (N00011)
ERBB2-overexpression to RAS-ERK signaling pathway (N00022)
EGFR-overexpression to RAS-ERK signaling pathway (N00041)
Deleted p14(ARF) to p21-cell cycle G1/S (N00067)
Deleted p16(INK4a) to p16-cell cycle G1/S (N00071)
Loss of RB1 to cell cycle G1/S (N00074)
Mutation-inactivated RB1 to cell cycle G1/S (N00075)
HRAS-overexpression to ERK signaling pathway (N00077)
Mutation-activated HRAS to ERK signaling pathway (N00078)
Mutation-inactivated TP53 to transcription (N00115)

[Diseases]
Bladder cancer (H00022)

[Related pathways]
MAPK signaling pathway (map04010)
ErbB signaling pathway (map04012)
Cell cycle (map04110)
p53 signaling pathway (map04115)
VEGF signaling pathway (map04370)
Adherens junction (map04520)

[References]
Mitra AP et al. Molecular pathways in invasive bladder cancer: new insights into mechanisms, progression, and target identification. J Clin Oncol 24:5552-64 (2006) doi:10.1200/JCO.2006.08.2073
Wolff EM et al. Mechanisms of Disease: genetic and epigenetic alterations that drive bladder cancer. Nat Clin Pract Urol 2:502-10 (2005) doi:10.1038/ncpuro0318
Wu XR. Urothelial tumorigenesis: a tale of divergent pathways. Nat Rev Cancer 5:713-25 (2005) doi:10.1038/nrc1697
Brown NS et al. Thymidine phosphorylase induces carcinoma cell oxidative stress and promotes secretion of angiogenic factors. Cancer Res 60:6298-302 (2000)
Bellmunt J et al. Novel approaches with targeted therapies in bladder cancer. Therapy of bladder cancer by blockade of the epidermal growth factor receptor family. Crit Rev Oncol Hematol 46 Suppl:S85-104 (2003) doi:10.1016/S1040-8428(03)00067-2
Sugano K and Kakizoe T. Genetic alterations in bladder cancer and their clinical applications in molecular tumor staging. Nat Clin Pract Urol 3:642-52 (2006) doi:10.1038/ncpuro0649
Dunn KL et al. The Ras-MAPK signal transduction pathway, cancer and chromatin remodeling. Biochem Cell Biol 83:1-14 (2005) doi:10.1139/o04-121
Williams SG and Stein JP. Molecular pathways in bladder cancer. Urol Res 32:373-85 (2004) doi:10.1007/s00240-003-0345-y
PubMed ids linked to this entry: 11103787, 12850530, 15551095, 15746962, 16110317, 16474624, 17149381, 17158541
